glyoxylate + L-glutamine = 2-oxoglutaramate + glycine
Rhea reaction RHEA:78323

Left side:
- glyoxylate: CHEBI:36655; formula C2HO3, charge -1; SMILES O=CC(=O)[O-]
- L-glutamine [L-glutamine zwitterion]: CHEBI:58359; formula C5H10N2O3, charge 0; SMILES NC(=O)CC[C@H]([NH3+])C(=O)[O-]
Right side:
- 2-oxoglutaramate: CHEBI:16769; formula C5H6NO4, charge -1; SMILES NC(=O)CCC(=O)C(=O)[O-]
- glycine [glycine zwitterion]: CHEBI:57305; formula C2H5NO2, charge 0; SMILES [NH3+]CC(=O)[O-]
Reaction SMILES (left to right): [H]C(=O)C(=O)[O-].NC(=O)CC[C@H]([NH3+])C(=O)[O-]>>NC(=O)CCC(=O)C(=O)[O-].[NH3+]CC(=O)[O-]
Status: approved, chemically balanced.

Literature: PMID:5059882
